Vmn1r212 (MGI:MGI:2159683)
Organism: Mus musculus
Type: Gene Ontology causal activity model

Annotated activities:
- Vmn1r212 acts causally upstream of or within response to pheromone [sequence similarity: PMID 11802169]
- Vmn1r212 has pheromone binding [sequence similarity: PMID 11802169]
- Vmn1r212 has pheromone receptor activity [sequence similarity: PMID 11802169]
Other statements:
- Vmn1r212 (located in plasma membrane) [sequence similarity: PMID 11802169]